# Glycine--tRNA ligase (GARS, UniProt P41250)

Organism: Homo sapiens
EC: 6.1.1.14
Copies in the complex: 2

## Function
Catalyzes the attachment of glycine to tRNA(Gly). Is also able produce diadenosine tetraphosphate (Ap4A), a universal pleiotropic signaling molecule needed for cell regulation pathways, by direct condensation of 2 ATPs.

## Reactions catalysed
Glycine + Adenosine triphosphate + Glycyl-tRNA => Adenosine monophosphate + Pyrophosphate + Glycyl-tRNA(Gly)